MNXR192258: L-tryptophan:FADH2 oxidoreductase (7-halogenating)

Reaction: FADH2 (MNXM1105762) + 3 H(+) (MNXM1) + O2 (MNXM735438) + chloride (MNXM735978) + L-tryptophan (MNXM741553) = FAD (MNXM1364149) + 7-chloro-L-tryptophan (MNXM2206) + 2 H2O (WATER)
Mass and charge balanced.
Compounds:
- FADH2 (MNXM1105762; chebi:58307), C27H33N9O15P2, charge -2, SMILES CC1=CC2=C(C=C1C)N(C[C@H](O)[C@H](O)[C@H](O)COP(=O)([O-])OP(=O)([O-])OC[C@H]1O[C@@H](N3C=NC4=C3N=CN=C4N)[C@H](O)[C@@H]1O)C1=C(N2)C(=O)NC(=O)N1
- H(+) (MNXM1; mnx:PROTON), H, charge 1, SMILES [H+]
- O2 (MNXM735438; chebi:15379), O2, charge 0, SMILES O=O
- chloride (MNXM735978; chebi:17996), Cl, charge -1, SMILES [Cl-]
- L-tryptophan (MNXM741553; chebi:57912), C11H12N2O2, charge 0, SMILES [NH3+][C@@H](CC1=CNC2=C1C=CC=C2)C(=O)[O-]
- FAD (MNXM1364149; chebi:57692), C27H33N9O15P2, charge 0, SMILES CC1=CC2=C(C=C1C)N(C[C@H](O)[C@H](O)[C@H](O)COP(=O)(O)OP(=O)(O)OC[C@H]1O[C@@H](N3C=NC4=C3N=CN=C4N)[C@H](O)[C@@H]1O)C1=NC(=O)NC(=O)C1=N2
- 7-chloro-L-tryptophan (MNXM2206; chebi:58713), C11H11ClN2O2, charge 0, SMILES [NH3+][C@@H](CC1=CNC2=C1C=CC=C2Cl)C(=O)[O-]
- H2O (WATER; mnx:WATER), H2O, charge 0, SMILES [H]O[H]
EC numbers: 1.14.14.7 (Transferred entry: 1.14.19.9); 1.14.19.9 (tryptophan 7-halogenase)

The same reaction in each source database:
- KEGG R09570 (L-tryptophan:FADH2 oxidoreductase (7-halogenating)): L-Tryptophan + FADH2 + Cl- + Oxygen + H+ <=> 7-Chloro-L-tryptophan + FAD + 2 H2O
- MetaCyc RXN-10842: L-tryptophan + FADH2 + chloride + dioxygen => 7-chloro-L-tryptophan + FAD + 2 H2O
- Rhea 26494: L-tryptophan + FADH2 + chloride + O2 = 7-chloro-L-tryptophan + FAD + 2 H2O
- ModelSEED rxn16414 (L-tryptophan:FADH2 oxidoreductase (7-halogenating); PrnA; R09570; RebH; tryptophan 7-halogenase): O2 + L-Tryptophan + H+ + Cl- + FADH2 = 2 H2O + FAD + 7-Chloro-L-tryptophan
